N(7)-methylguanine-tRNA biosynthesis in Brevibacillus brevis (strain 47 / JCM 6285 / NBRC 100599)

Class: tRNA modification

Member: tRNA (guanine-N(7)-)-methyltransferase, gene trmB (BBR47_42820), UniProt C0ZHY5, EC 2.1.1.33
  guanosine(46) in tRNA + S-adenosyl-L-methionine = N(7)-methylguanosine(46) in tRNA + S-adenosyl-L-homocysteine [RHEA:42708]
  Evidence for the pathway: by sequence model
